Important role of mitochondria in neutrophil differentiation, chemotaxis, apoptosis, and physiological functions
Decoding mitochondrial signaling: neutrophil-tumor cell crosstalk in orchestrating cancer progression. Qian Shen, et al. J Transl Med. 2026;24(NA). PMC13015078, F4

The important role of mitochondria in neutrophil differentiation, chemotaxis, apoptosis, and physiological functions. Mitochondria play a crucial role in the metabolic reprogramming process from glycolysis to OXPHOS during neutrophil differentiation. Spermine enhances neutrophil polarization and chemotaxis by activating the MCU on the IMM, thereby modulating mitochondrial calcium homeostasis. Ru360 exerts an inhibitory effect on MCU activity. Mitochondrial-derived Mfn2 and ATP also influence the chemotactic behavior of neutrophils. Mitochondria regulate neutrophil apoptosis through modulation of mitochondrial membrane potential and the release of pro-apoptotic factors. Mitochondria influence neutrophil degranulation by regulating fMLP release through the production of mtROS and by regulating mitochondrial dynamics. Mitochondria are primarily involved in two distinct pathways of NETs formation: NOX-independent NETosis, which requires mtROS production and increased intracellular Ca2+ concentration, and mitochondrial NETosis, which is accompanied by the release of mitochondrial DNA (mtDNA)

Automatic matches of the figure's words to Homo sapiens gene names (unchecked): GMPS, MCU, ATG5, RHOH, GPD2, TLR4
